MNXR179844: R_R06261_c

Reaction: alpha-Man-(1->2)-alpha-Man-(1->2)-alpha-Man-(1->3)-[alpha-Man-(1->6)-[alpha-Man-(1->2)-alpha-Man-(1->3)]-alpha-Man-(1->6)]-beta-Man-(1->4)-beta-GlcNAc-(1->4)-alpha-GlcNAc(PP-Dol) (MNXM1074) + dolichyl beta-D-mannosyl phosphate (MNXM733595) = dolichyl phosphate (MNXM1107957) + (GlcNAc)2(Man)9(PP-Dol)1 (MNXM726492)
Not balanced or not checked.

The same reaction in each source database:
- ModelSEED rxn31501 (R_R06261_c): Dolichyl phosphate D-mannose + (GlcNAc)2(Man)8(PP-Dol)1 = Dolichyl phosphate + (GlcNAc)2(Man)9(PP-Dol)1
